Ampicillin and dicloxacillin sodium
KEGG drug D02136

Properties
Component: Ampicillin, Dicloxacillin sodium

Efficacy
Antibacterial

Classification
Anatomical Therapeutic Chemical (ATC) classification > J ANTIINFECTIVES FOR SYSTEMIC USE > J01 ANTIBACTERIALS FOR SYSTEMIC USE > J01C BETA-LACTAM ANTIBACTERIALS, PENICILLINS > J01CA Penicillins with extended spectrum > J01CA51 Ampicillin, combinations
Anatomical Therapeutic Chemical (ATC) classification > J ANTIINFECTIVES FOR SYSTEMIC USE > J01 ANTIBACTERIALS FOR SYSTEMIC USE > J01C BETA-LACTAM ANTIBACTERIALS, PENICILLINS > J01CR Combinations of penicillins, incl. beta-lactamase inhibitors > J01CR50 Combinations of penicillins
Anatomical Therapeutic Chemical (ATC) classification > J ANTIINFECTIVES FOR SYSTEMIC USE > J01 ANTIBACTERIALS FOR SYSTEMIC USE > J01R COMBINATIONS OF ANTIBACTERIALS > J01RA Combinations of antibacterials > J01RA01 Penicillins, combinations with other antibacterials

Comment
ATC code: J01CA51 J01CR50 J01RA01

Cross-references
PubChem: 7849197
LigandBox: D02136
